References for The 7 TMS pH Sensor Rim21/PalH (Rim21/PalH) Family (TC 9.B.213)
============================================================

Lucena-Agell, D., A. Hervás-Aguilar, T. Múnera-Huertas, O. Pougovkina, J. Rudnicka, A. Galindo, J. Tilburn, H.N. Arst, Jr, and M.A. Peñalva. (2016). Mutational analysis of the Aspergillus ambient pH receptor PalH underscores its potential as a target for antifungal compounds. Mol. Microbiol. 101: 982-1002.
Nishino, K., K. Obara, and A. Kihara. (2015). The C-terminal Cytosolic Region of Rim21 Senses Alterations in Plasma Membrane Lipid Composition: INSIGHTS INTO SENSING MECHANISMS FOR PLASMA MEMBRANE LIPID ASYMMETRY. J. Biol. Chem. 290: 30797-30805.
Noble, L.M., L.M. Holland, A.J. McLachlan, and A. Andrianopoulos. (2016). A Plastic Vegetative Growth Threshold Governs Reproductive Capacity in Aspergillus nidulans. Genetics. [Epub: Ahead of Print]
Obara, K. and A. Kihara. (2016). The Rim101 pathway contributes to ER stress adaptation through sensing the state of plasma membrane. Biochem. J. [Epub: Ahead of Print]
Obara, K., H. Yamamoto, and A. Kihara. (2012). Membrane protein Rim21 plays a central role in sensing ambient pH in Saccharomyces cerevisiae. J. Biol. Chem. 287: 38473-38481.
Peñalva, M.A., D. Lucena-Agell, and H.N. Arst, Jr. (2014). Liaison alcaline: Pals entice non-endosomal ESCRTs to the plasma membrane for pH signaling. Curr. Opin. Microbiol. 22: 49-59.